ARMC9 (Homo sapiens): relations recorded in Comparative Toxicogenomics Database
This database curates links between chemicals and genes. Its gene-to-gene pairs are inferred by rule, often only because both genes are linked to the same chemical, so the cited papers may not show a direct effect.

ARMC9 has its expression controlled by INS [PMID 28628672]; PPARA [PMID 19710929]; TGFB1 [PMID 30165855].
ARMC9 is affected by (-)-epigallocatechin 3-gallate [PMID 22079256]; 17beta-estradiol [PMID 30165855]; 2,3,7,8-tetrachlorodibenzodioxine [PMID 20106945, 21570461, 22574217, 26159488]; 3-isobutyl-1-methyl-7H-xanthine [PMID 28628672]; Aflatoxin B2 alpha [PMID 30157460]; Arsenic Trioxide [PMID 15761015]; Copper [PMID 20971185]; Dasatinib [PMID 20579391]; FR900359 [PMID 37730182]; aflatoxin B1 [PMID 22100608, 30157460]; all-trans-retinoic acid [PMID 23724009, 33167477]; amiodarone [PMID 19774075]; benzo[a]pyrene [PMID 20064835, 22316170, 26238291, 30157460]; benzo[a]pyrene diol epoxide I [PMID 26238291]; bisphenol A [PMID 26063408, 29275510, 31601247, 34947998]; copper(II) sulfate [PMID 19549813]; cyclosporin A [PMID 25562108]; dexamethasone [PMID 28628672]; doxorubicin [PMID 30031762]; endosulfan [PMID 26159488]; indometacin [PMID 28628672]; ivermectin [PMID 32959892]; pirinixic acid [PMID 19710929]; potassium chromate [PMID 22079256]; progesterone [PMID 21795739].
ARMC9 is affected by trichostatin A [PMID 28542535]; uranium atom [PMID 15672453]; valproic acid [PMID 29154799].